Pathway: GMP biosynthesis
Organism: Pseudomonas entomophila (strain DSM 28517 / CCUG 61470 / CECT 7985 / L48)

Class: Purine metabolism

Sub-pathway: GMP from XMP (L-Gln route)
Step 1 of 1: GMP synthase [glutamine-hydrolyzing], gene guaA (PSEEN4392), UniProt Q1I5K9, EC 6.3.5.2
  XMP + L-glutamine + ATP + H2O = GMP + L-glutamate + AMP + diphosphate + 2 H(+) [RHEA:11680]
  Evidence for the pathway: by sequence model
